Caption: Targeting SUMOylation for antiviral therapy. A) In EBV positive cells, LMP1 upregulates the cellular SUMO pathway to maintain viral latency, interfere with the innate immune response, and promote tumorigenesis. By preventing this, for example, with glycyrrhizic acid or ML‐792, the SUMOylation pathway can be inhibited to suppress the infection of new cells and EBV‐associated lymphoid malignancies. B) In HIV infected cells, TRIM28 SUMOylates CDK9 to inhibit viral transcription and maintain HIV latency through the suppression of P‐TEFb assembly by suppressing interactions between CDK9 and CycT1, which can be targeted by LRAs. The SENP inhibitor SPI‐01 could target HIV integrase to inhibit HIV from integrating into the host genome without influencing its reverse transcription.
Paper: SUMOylation in Viral Replication and Antiviral Defense. Yao Fan, et al. Adv Sci (Weinh). 2022 Mar;9(7):2104126. PMC8895153, F5
Pathway figure: SUMOylation in Viral Replication and Antiviral Defense
